pentachlorophenol degradation (MetaCyc pathway; reactions matched in BKMS-react)

- maleylacetate reductase (EC 1.3.1.32): 3-oxoadipate + NADP+ = 2-maleylacetate + NADPH + H+
   note: NAD+ (see R02988); natural substrates
   ids: KEGG R02989; MetaCyc MALEYLACETATE-REDUCTASE-RXN; BRENDA BR36814
- maleylacetate reductase (EC 1.3.1.32): 3-oxoadipate + NAD+ = 2-maleylacetate + NADH + H+
   note: NADP+ (see R02989); natural substrates
   ids: KEGG R02988; MetaCyc MALEYLACETATE-REDUCTASE-RXN_WOP; BRENDA BR36814_WOP
- pentachlorophenol monooxygenase (EC 1.14.13.50): pentachlorophenol + NADPH + H+ + O2 = 2,3,5,6-tetrachloro-1,4-benzoquinone + NADP+ + chloride + H2O
   note: natural substrates
   ids: KEGG R03982; MetaCyc PCP4MONO-RXN; BRENDA BR40415
- tetrachlorobenzoquinone reductase (EC 1.1.1.404): 2,3,5,6-tetrachlorohydroquinone + NAD+ = 2,3,5,6-tetrachloro-1,4-benzoquinone + NADH + H+
   note: natural substrates
   ids: MetaCyc RXN-18404; BRENDA BR51917
- glutathione transferase (EC 2.5.1.18) [Homo sapiens GSTT2, GSTA1, GSTA2, GSTA3, GSTA4, GSTA5, GSTK1, GSTM1, GSTM2, GSTM3, GSTM4, GSTM5; Mus musculus Gsta1, Gsta2, Gsta3, Gsta4, Gstk1, Gstm1, Gstm2, Gstm3, Gstm4, Gstm5, Gstm6, Gstm7; Saccharomyces cerevisiae S288C GRX1, GRX2, GTT1, GTT2, GTO1, ECM4, GTO3; Escherichia coli K-12 gstA, gstB, yfcF; Arabidopsis thaliana DHAR1, DHAR2, DHAR3, DHAR4, P42769, GSTF2, GSTF3, GSTF4, GSTF5, GSTF6, GSTF7, GSTF8]: 2,3,5,6-tetrachlorohydroquinone + glutathione + H+ = 2,3,5-trichloro-6-(glutathion-S-yl)-hydroquinone + chloride
   note: natural substrates
   ids: MetaCyc RXN-18405
- no enzyme assigned;  (EC 1.13.11); hydroquinone 1,2-dioxygenase (EC 1.13.11.66): 2,6-Dichlorohydroquinone + Oxygen + H2O <=> 2-Chloromaleylacetate + Hydrochloric acid
   note: 2,6-dichloro-p-hydroquinone 1,2-dioxygenase; natural substrates
   ids: KEGG R05408; MetaCyc 26DICHDIOX-RXN; BRENDA BS419842
- glutathionyl-hydroquinone reductase (EC 1.8.5.7) [Escherichia coli K-12 yqjG]: glutathione + 3-(glutathione-S-yl)-2,6-dichloro-p-hydroquinone = glutathione disulfide + 2,6-dichloro-p-hydroquinone
   note: natural substrates
   ids: MetaCyc RXN-18403; BRENDA BS439570
- glutathionyl-hydroquinone reductase (EC 1.8.5.7) [Escherichia coli K-12 yqjG]: glutathione + 2-(glutathione-S-yl)-trichloro-p-hydroquinone = glutathione disulfide + trichloro-p-hydroquinone
   note: natural substrates
   ids: MetaCyc RXN-18406; BRENDA BS439577
- glutathione transferase (EC 2.5.1.18) [Homo sapiens GSTT2, GSTA1, GSTA2, GSTA3, GSTA4, GSTA5, GSTK1, GSTM1, GSTM2, GSTM3, GSTM4, GSTM5; Mus musculus Gsta1, Gsta2, Gsta3, Gsta4, Gstk1, Gstm1, Gstm2, Gstm3, Gstm4, Gstm5, Gstm6, Gstm7; Saccharomyces cerevisiae S288C GRX1, GRX2, GTT1, GTT2, GTO1, ECM4, GTO3; Escherichia coli K-12 gstA, gstB, yfcF; Arabidopsis thaliana DHAR1, DHAR2, DHAR3, DHAR4, P42769, GSTF2, GSTF3, GSTF4, GSTF5, GSTF6, GSTF7, GSTF8]: 2,3,6-trichlorohydroquinone + glutathione = 2,6-dichloro-3-(glutathion-S-yl)-hydroquinone + chloride
   note: natural substrates
   ids: MetaCyc RXN-18407
- maleylacetate reductase (EC 1.3.1.32): 5-chloro-3-oxoadipate + NADP+ = 2-chloromaleylacetate + NADPH + H+
   note: natural substrates
   ids: MetaCyc CHLOROMALERED-RXN
- maleylacetate reductase (EC 1.3.1.32): 5-chloro-3-oxoadipate + NAD+ = 2-chloromaleylacetate + NADH + H+
   note: natural substrates
   ids: MetaCyc CHLOROMALERED-RXN_WOP
- no enzyme assigned: 5-chloro-3-oxoadipate = 2-maleylacetate + chloride + H+
   note: natural substrates
   ids: MetaCyc RXN-18362
Gene names in square brackets are Swiss-Prot proteins with that EC number.